Organism: Rattus norvegicus
Source: miRTarBase
Content: experimentally tested microRNA to target interactions; genes are those of the organism named

Repressed targets with strong evidence (5):
- Acta1 (actin, alpha 1, skeletal muscle): Luciferase reporter assay, Mass spectrometry, qRT-PCR, Quantitative proteomic approach; PMID 24068033
- Calu (calumenin): Luciferase reporter assay, Mass spectrometry, qRT-PCR, Quantitative proteomic approach; PMID 24068033
- Hspa5 (heat shock protein family A (Hsp70) member 5): Luciferase reporter assay, Mass spectrometry, qRT-PCR, Quantitative proteomic approach; PMID 24068033
- Ppia (peptidylprolyl isomerase A): Luciferase reporter assay, Mass spectrometry, qRT-PCR, Quantitative proteomic approach; PMID 24068033
- Vim (vimentin): Luciferase reporter assay, Mass spectrometry, qRT-PCR, Quantitative proteomic approach; PMID 24068033

microRNA: rno-miR-378a-5p
